Organism: Homo sapiens
Location: Cell membrane; Multi-pass membrane protein; Cell junction; tight junction
General function: Involved in structural molecule activity
Specific function: Plays a major role in tight junction-specific obliteration of the intercellular space, through calcium- independent cell-adhesion activity
Domains: PMP22_Claudin (PF00822)

## Associated metabolites
Calcium

## Gene Ontology
Component: cell part; membrane; membrane part; plasma membrane part; cell junction; cell-cell junction; occluding junction; tight junction
Function: structural molecule activity

## References
PMID 14702039, PMID 15815621

Protein: Claudin-22 (gene CLDN22, UniProt Q8N7P3, HMDBP07605, locus 4q35.1)